conserved hypothetical protein (PA3944)

Organism: Pseudomonas aeruginosa PAO1
Location: Unknown
Specific function: N-acetyltransferase activity

Gene Ontology:
Function: N-acetyltransferase activity